A KEGG ortholog group

[Pathways]
  MAPK signaling pathway (map04010)
  Cardiac muscle contraction (map04260)
  Adrenergic signaling in cardiomyocytes (map04261)
  Oxytocin signaling pathway (map04921)
  Hypertrophic cardiomyopathy (map05410)
  Arrhythmogenic right ventricular cardiomyopathy (map05412)
  Dilated cardiomyopathy (map05414)

[Diseases]
  Early infantile epileptic encephalopathy (H00606)

[Functional classification]
  KEGG Orthology (KO) > Brite Hierarchies > Protein families: signaling and cellular processes > Ion channels
  Ion channels > Voltage-gated cation channels > Calcium channel, voltage-gated (Cav)

This ortholog is voltage-dependent calcium channel alpha-2/delta-1.
KEGG ortholog K04858
Symbol: CACNA2D1

[Genes in model organisms]
  Homo sapiens (human): CACNA2D1
  Mus musculus (house mouse): Cacna2d1
  Rattus norvegicus (rat): Cacna2d1
  Danio rerio (zebrafish): cacna2d1, cacna2d1a

[Cross-references]
  GO: 0005245
  TC: 8.A.18.1

[References]
  Hoppa MB et al. alpha2delta expression sets presynaptic calcium channel abundance and release probability. Nature 486:122-5 (2012) doi:10.1038/nature11033
